Gulonate (cpd00594) in ModelSEED biochemistry

formula C6H11O7, charge -1, mass 195.0; SMILES O=C([O-])[C@@H](O)[C@@H](O)[C@H](O)[C@@H](O)CO; InChIKey RGHNJXZEOKUKBD-QTBDOELSSA-M

Synonyms: Gulonic acid; L-Gulonate; L-Gulonic acid; L-gulonate

KEGG C00800; MetaCyc L-GULONATE; ChEBI 13115; BiGG guln__L

Formed in:
- H2O + L-Gulonolactone => H+ + Gulonate (rxn02100, EC 3.1.1.17, 3.1.1.25)
- NADH + H+ => NAD + Gulonate (rxn44625, EC 1.1.1.45)
Consumed in:
- NADP + Gulonate <=> NADPH + H+ + Glucuronate (rxn01079, EC 1.1.1.19)
- NAD + Gulonate <=> NADH + H+ + 3-Dehydro-L-gulonate (rxn01913, EC 1.1.1.45)
- NADP + Gulonate <=> NADPH + H+ + beta-D-Glucuronic acid (rxn15212, EC 1.1.1.19)
- NADP + Gulonate <=> NADPH + H+ + GLUCURONATE (rxn19821, EC 1.1.1.19)
- NAD + Gulonate <=> NADH + H+ + FRUCTURONATE (rxn46223, EC 1.1.1.380)
- NADP + Gulonate <=> NADPH + H+ + D-Glucuronic acid (rxn48938)